One subsystem of yeast-GEM, a genome-scale metabolic model of Saccharomyces cerevisiae S288C, version 9.1.1: 44 reactions and 9 genes.

1. peroxisomal acyl-CoA thioesterase, EC 3.1.2.2
   decanoyl-CoA + H2O -> coenzyme A + decanoate + H+  (peroxisome)
   Genes: TES1 [YJR019C]
   Evidence: PMID 10092594

2. peroxisomal acyl-CoA thioesterase, EC 3.1.2.2
   H2O + lauroyl-CoA -> coenzyme A + H+ + laurate  (peroxisome)
   Genes: TES1 [YJR019C]
   Evidence: PMID 10092594

3. peroxisomal acyl-CoA thioesterase, EC 3.1.2.2
   H2O + palmitoyl-CoA -> coenzyme A + H+ + palmitate  (peroxisome)
   Genes: TES1 [YJR019C]
   Evidence: PMID 10092594

4. peroxisomal acyl-CoA thioesterase, EC 3.1.2.2
   H2O + myristoyl-CoA -> coenzyme A + H+ + myristate  (peroxisome)
   Genes: TES1 [YJR019C]
   Evidence: PMID 10092594

5. peroxisomal acyl-CoA thioesterase, EC 3.1.2.2
   H2O + stearoyl-CoA -> coenzyme A + H+ + stearate  (peroxisome)
   Genes: TES1 [YJR019C]
   Evidence: PMID 10092594

6. peroxisomal acyl-CoA thioesterase, EC 3.1.2.2
   H2O + octanoyl-CoA -> coenzyme A + H+ + octanoate  (peroxisome)
   Genes: TES1 [YJR019C]
   Evidence: PMID 10092594

7. enoyl-ACP reductase (butanoyl-ACP), EC 1.3.1.104
   H+ + NADPH + trans-but-2-enoyl-ACP -> NADP(+) + butanoyl-ACP  (mitochondrion)
   Genes: ETR1 [YBR026C]
   Evidence: PMID 11509667

8. enoyl-ACP reductase (hexanoyl-ACP), EC 1.3.1.104
   H+ + NADPH + trans-hex-2-enoyl-ACP -> NADP(+) + hexanoyl-ACP  (mitochondrion)
   Genes: ETR1 [YBR026C]
   Evidence: PMID 11509667

9. enoyl-ACP reductase (octanoyl-ACP), EC 1.3.1.104
   H+ + NADPH + trans-oct-2-enoyl-ACP -> NADP(+) + octanoyl-ACP  (mitochondrion)
   Genes: ETR1 [YBR026C]
   Evidence: PMID 11509667

10. elongase I (3-oxotetradecanoyl-CoA), EC 2.3.1.199
   lauroyl-CoA + malonyl-CoA + H+ -> carbon dioxide + coenzyme A + 3-oxotetradecanoyl-CoA  (endoplasmic reticulum membrane)
   Genes: ELO1 [YJL196C]
   Evidence: PMID 22345606

11. B-ketoacyl-CoA reductase ((S)-3-hydroxytetradecanoyl-CoA), EC 1.1.1.330
   H+ + 3-oxotetradecanoyl-CoA + NADPH -> NADP(+) + (S)-3-hydroxytetradecanoyl-CoA  (endoplasmic reticulum membrane)
   Genes: IFA38 [YBR159W]
   Evidence: PMID 22345606

12. B-hydroxyacyl-CoA dehydratase (trans-tetradec-2-enoyl-CoA), EC 4.2.1.134
   (S)-3-hydroxytetradecanoyl-CoA <-> H2O + trans-tetradec-2-enoyl-CoA  (endoplasmic reticulum membrane)
   Genes: PHS1 [YJL097W]
   Evidence: PMID 22345606

13. trans-2-enoyl-CoA reductase (n-C14:0CoA), EC 1.3.1.93
   H+ + NADPH + trans-tetradec-2-enoyl-CoA -> myristoyl-CoA + NADP(+)  (endoplasmic reticulum membrane)
   Genes: TSC13 [YDL015C]
   Evidence: PMID 22345606

14. elongase I (3-oxopalmitoyl-CoA), EC 2.3.1.199
   malonyl-CoA + H+ + myristoyl-CoA -> carbon dioxide + coenzyme A + 3-oxopalmitoyl-CoA  (endoplasmic reticulum membrane)
   Genes: ELO1 [YJL196C]
   Evidence: PMID 22345606

15. B-ketoacyl-CoA reductase ((S)-3-hydroxypalmitoyl-CoA), EC 1.1.1.330
   H+ + 3-oxopalmitoyl-CoA + NADPH -> NADP(+) + (S)-3-hydroxypalmitoyl-CoA  (endoplasmic reticulum membrane)
   Genes: IFA38 [YBR159W]
   Evidence: PMID 22345606

16. B-hydroxyacyl-CoA dehydratase (trans-hexadec-2-enoyl-CoA), EC 4.2.1.134
   (S)-3-hydroxypalmitoyl-CoA <-> H2O + trans-hexadec-2-enoyl-CoA  (endoplasmic reticulum membrane)
   Genes: PHS1 [YJL097W]
   Evidence: PMID 22345606

17. trans-2-enoyl-CoA reductase (n-C16:0CoA), EC 1.3.1.93
   H+ + NADPH + trans-hexadec-2-enoyl-CoA -> palmitoyl-CoA + NADP(+)  (endoplasmic reticulum membrane)
   Genes: TSC13 [YDL015C]
   Evidence: PMID 22345606

18. elongase II (3-oxooctadecanoyl-CoA), EC 2.3.1.199
   malonyl-CoA + H+ + palmitoyl-CoA -> carbon dioxide + coenzyme A + 3-oxooctadecanoyl-CoA  (endoplasmic reticulum membrane)
   Genes: ELO2 [YCR034W]
   Evidence: PMID 22345606

19. B-ketoacyl-CoA reductase (3-hydroxyoctadecanoyl-CoA), EC 1.1.1.330
   H+ + 3-oxooctadecanoyl-CoA + NADPH -> NADP(+) + 3-hydroxyoctadecanoyl-CoA  (endoplasmic reticulum membrane)
   Genes: IFA38 [YBR159W]
   Evidence: PMID 22345606

20. B-hydroxyacyl-CoA dehydratase (trans-octadec-2-enoyl-CoA), EC 4.2.1.134
   3-hydroxyoctadecanoyl-CoA <-> H2O + trans-octadec-2-enoyl-CoA  (endoplasmic reticulum membrane)
   Genes: PHS1 [YJL097W]
   Evidence: PMID 22345606

21. trans-2-enoyl-CoA reductase (n-C18:0CoA), EC 1.3.1.93
   H+ + NADPH + trans-octadec-2-enoyl-CoA -> stearoyl-CoA + NADP(+)  (endoplasmic reticulum membrane)
   Genes: TSC13 [YDL015C]
   Evidence: PMID 22345606

22. elongase II or III (3-oxoicosanoyl-CoA), EC 2.3.1.199
   malonyl-CoA + H+ + stearoyl-CoA -> carbon dioxide + coenzyme A + 3-oxoicosanoyl-CoA  (endoplasmic reticulum membrane)
   Genes: ELO2 [YCR034W] or ELO3 [YLR372W]
   Evidence: PMID 22345606

23. B-ketoacyl-CoA reductase (3-hydroxyicosanoyl-CoA), EC 1.1.1.330
   H+ + 3-oxoicosanoyl-CoA + NADPH -> NADP(+) + 3-hydroxyicosanoyl-CoA  (endoplasmic reticulum membrane)
   Genes: IFA38 [YBR159W]
   Evidence: PMID 22345606

24. B-hydroxyacyl-CoA dehydratase (trans-icos-2-enoyl-CoA), EC 4.2.1.134
   3-hydroxyicosanoyl-CoA <-> H2O + trans-icos-2-enoyl-CoA  (endoplasmic reticulum membrane)
   Genes: PHS1 [YJL097W]
   Evidence: PMID 22345606

25. trans-2-enoyl-CoA reductase (n-C20:0CoA), EC 1.3.1.93
   H+ + NADPH + trans-icos-2-enoyl-CoA -> icosanoyl-CoA + NADP(+)  (endoplasmic reticulum membrane)
   Genes: TSC13 [YDL015C]
   Evidence: PMID 22345606

26. elongase II or III (3-oxodocosanoyl-CoA), EC 2.3.1.199
   malonyl-CoA + H+ + icosanoyl-CoA -> carbon dioxide + coenzyme A + 3-oxodocosanoyl-CoA  (endoplasmic reticulum membrane)
   Genes: ELO2 [YCR034W] or ELO3 [YLR372W]
   Evidence: PMID 22345606

27. B-ketoacyl-CoA reductase (3-hydroxydocosanoyl-CoA), EC 1.1.1.330
   H+ + 3-oxodocosanoyl-CoA + NADPH -> NADP(+) + 3-hydroxydocosanoyl-CoA  (endoplasmic reticulum membrane)
   Genes: IFA38 [YBR159W]
   Evidence: PMID 22345606

28. B-hydroxyacyl-CoA dehydratase (trans-docos-2-enoyl-CoA), EC 4.2.1.134
   3-hydroxydocosanoyl-CoA <-> H2O + trans-docos-2-enoyl-CoA  (endoplasmic reticulum membrane)
   Genes: PHS1 [YJL097W]
   Evidence: PMID 22345606

29. trans-2-enoyl-CoA reductase (n-C22:0CoA), EC 1.3.1.93
   H+ + NADPH + trans-docos-2-enoyl-CoA -> docosanoyl-CoA + NADP(+)  (endoplasmic reticulum membrane)
   Genes: TSC13 [YDL015C]
   Evidence: PMID 22345606

30. elongase II or III (3-oxotetracosanoyl-CoA), EC 2.3.1.199
   malonyl-CoA + H+ + docosanoyl-CoA -> carbon dioxide + coenzyme A + 3-oxotetracosanoyl-CoA  (endoplasmic reticulum membrane)
   Genes: ELO2 [YCR034W] or ELO3 [YLR372W]
   Evidence: PMID 22345606

31. B-ketoacyl-CoA reductase (3-hydroxytetracosanoyl-CoA), EC 1.1.1.330
   H+ + 3-oxotetracosanoyl-CoA + NADPH -> NADP(+) + 3-hydroxytetracosanoyl-CoA  (endoplasmic reticulum membrane)
   Genes: IFA38 [YBR159W]
   Evidence: PMID 22345606
   Note: MetaNetX ID curated (PR #220)

32. B-hydroxyacyl-CoA dehydratase (trans-tetracos-2-enoyl-CoA), EC 4.2.1.134
   3-hydroxytetracosanoyl-CoA -> H2O + trans-tetracos-2-enoyl-CoA  (endoplasmic reticulum membrane)
   Genes: PHS1 [YJL097W]
   Evidence: PMID 22345606
   Note: MetaNetX ID curated (PR #220) | rxnDirection curated (PR #227)

33. trans-2-enoyl-CoA reductase (n-C24:0CoA), EC 1.3.1.93
   H+ + NADPH + trans-tetracos-2-enoyl-CoA -> tetracosanoyl-CoA + NADP(+)  (endoplasmic reticulum membrane)
   Genes: TSC13 [YDL015C]
   Evidence: PMID 22345606

34. elongase III (3-oxohexacosanoyl-CoA), EC 2.3.1.199
   malonyl-CoA + H+ + tetracosanoyl-CoA -> carbon dioxide + coenzyme A + 3-oxohexacosanoyl-CoA  (endoplasmic reticulum membrane)
   Genes: ELO3 [YLR372W]
   Evidence: PMID 22345606

35. B-ketoacyl-CoA reductase ((S)-3-hydroxyhexacosanoyl-CoA), EC 1.1.1.330
   H+ + 3-oxohexacosanoyl-CoA + NADPH -> NADP(+) + (S)-3-hydroxyhexacosanoyl-CoA  (endoplasmic reticulum membrane)
   Genes: IFA38 [YBR159W]
   Evidence: PMID 22345606

36. B-hydroxyacyl-CoA dehydratase (trans-hexacos-2-enoyl-CoA), EC 4.2.1.134
   (S)-3-hydroxyhexacosanoyl-CoA <-> H2O + trans-hexacos-2-enoyl-CoA  (endoplasmic reticulum membrane)
   Genes: PHS1 [YJL097W]
   Evidence: PMID 22345606

37. trans-2-enoyl-CoA reductase (n-C26:0CoA), EC 1.3.1.93
   H+ + NADPH + trans-hexacos-2-enoyl-CoA -> NADP(+) + hexacosanoyl-CoA  (endoplasmic reticulum membrane)
   Genes: TSC13 [YDL015C]
   Evidence: PMID 22345606

38. stearoyl-CoA desaturase (n-C18:0CoA -> n-C18:1CoA), ER membrane, EC 1.14.19.1
   H+ + stearoyl-CoA + oxygen + NADH -> 2 H2O + NAD + oleoyl-CoA  (endoplasmic reticulum membrane)
   Genes: OLE1 [YGL055W]
   Evidence: PMID 22345606

39. palmitoyl-CoA desaturase (n-C16:0CoA -> n-C16:1CoA), ER membrane, EC 1.14.19.1
   H+ + palmitoyl-CoA + oxygen + NADH -> 2 H2O + palmitoleoyl-CoA(4-) + NAD  (endoplasmic reticulum membrane)
   Genes: OLE1 [YGL055W]
   Evidence: PMID 22345606

40. peroxisomal acyl-CoA thioesterase (4:0), EC 3.1.2.2
   H2O + butanoyl-CoA -> coenzyme A + H+ + butyrate  (peroxisome)
   Genes: TES1 [YJR019C]
   Evidence: PMID 16490786
   Note: model.S(608,926) curated (PR #222)

41. peroxisomal acyl-CoA thioesterase (6:0), EC 3.1.2.2
   H2O + hexanoyl-CoA -> coenzyme A + 5 H+ + hexanoate  (peroxisome)
   Genes: TES1 [YJR019C]
   Evidence: PMID 16490786
   Note: model.S(608,927) curated (PR #222)

42. peroxisomal acyl-CoA thioesterase (16:1), EC 3.1.2.2
   H2O + palmitoleoyl-CoA(4-) -> coenzyme A + H+ + palmitoleate  (peroxisome)
   Genes: TES1 [YJR019C]
   Evidence: PMID 16490786

43. peroxisomal acyl-CoA thioesterase (18:1), EC 3.1.2.2
   H2O + oleoyl-CoA -> coenzyme A + H+ + oleate  (peroxisome)
   Genes: TES1 [YJR019C]
   Evidence: PMID 16490786

44. palmitoyl-CoA hydrolase, EC 3.1.2.-, 3.1.2.2
   H2O + trans-2,cis-9-octadecadienoyl-CoA -> coenzyme A + H+ + (9Z,12Z)-octadecadienoate  (cytoplasm)
   Note: metabolites observed in metabolomics data (PR #156)

Genes: TES1, ETR1, ELO1, ELO2, ELO3, IFA38, PHS1, TSC13, OLE1

Subsystem: Biosynthesis of unsaturated fatty acids